Relations of Homo sapiens HMCES in Comparative Toxicogenomics Database, through Pathway Commons

HMCES is affected by Vitamin E [PMID 19244175]; aristolochic acid A [PMID 33212167]; benzo[a]pyrene [PMID 27901495]; bleomycin A2 [PMID 33770205]; cadmium dichloride [PMID 33770205]; cisplatin [PMID 27594783]; copper(II) sulfate [PMID 19549813]; coumarin [PMID 35688186]; lead(0) [PMID 19921347]; panobinostat [PMID 33770205]; sodium arsenite [PMID 28595984, 29361514, 34032870]; vorinostat [PMID 33770205].